One subsystem of Scott2024 - Genome-scale metabolic model of Clostridium luticellarii (BioModels MODEL2411260001), a genome-scale metabolic model of Clostridium luticellarii: 6 reactions and 8 genes.
The model assigns no subsystems; reactions are grouped by the KEGG pathway of their KEGG reaction, so a group may be only a fragment of its pathway.

1. D-alanine-D-alanine ligase (reversible), EC 6.3.2.4
   2 D-Alanine + ATP ⇌ ADP + D-Alanyl-D-alanine + H+ + Phosphate  (cytosol)
   Genes: CLJU_RS15825 [PRR85084.1]

2. UDP-N-acetylglucosamine 1-carboxyvinyltransferase, EC 2.5.1.7
   Phosphoenolpyruvate + UDP-N-acetyl-D-glucosamine → Phosphate + UDP-N-acetyl-3-O-(1-carboxyvinyl)-D-glucosamine  (cytosol)
   Genes: CLJU_RS01205 [PRR86195.1] or CLJU_RS20680 [PRR85627.1]

3. UDP-N-acetylenolpyruvoylglucosamine reductase, EC 1.3.1.98
   H+ + NADPH + UDP-N-acetyl-3-O-(1-carboxyvinyl)-D-glucosamine → NADP+ + UDP-N-acetylmuramate  (cytosol)
   Genes: PRR86339.1

4. UDP-N-acetylmuramoyl-L-alanine synthetase, EC 6.3.2.8
   L-Alanine + ATP + UDP-N-acetylmuramate → ADP + H+ + Phosphate + UDP-N-acetylmuramoyl-L-alanine  (cytosol)
   Genes: PRR85611.1

5. UDP-N-acetylmuramoyl-L-alanyl-D-glutamate synthetase, EC 6.3.2.9
   ATP + D-Glutamate + UDP-N-acetylmuramoyl-L-alanine → ADP + H+ + Phosphate + UDP-N-acetylmuramoyl-L-alanyl-D-glutamate  (cytosol)
   Genes: murD [PRR81812.1]

6. UDP-N-acetylglucosamine-N-acetylmuramyl-(pentapeptide)pyrophosphoryl-undecaprenol N-acetylglucosamine transferase, EC 2.4.1.227
   UDP-N-acetyl-D-glucosamine + Undecaprenyl-diphospho-N-acetylmuramoyl-L-alanyl-D-glutamyl-meso-2,6-diaminopimeloyl-D-alanyl-D-alanine → H+ + Undecaprenyl-diphospho-N-acetylmuramoyl-(N-acetylglucosamine)-L-ala-D-glu-meso-2,6-diaminopimeloyl-D-ala-D-ala + UDP  (cytosol)
   Genes: CLJU_RS01055 [PRR81117.1] or CLJU_RS04600 [PRR85219.1]

Subsystem: Peptidoglycan biosynthesis